4-oxopentanoic acid (cpd30659) in ModelSEED biochemistry

formula C5H8O3, charge 0, mass 116.0

Synonyms: levulinic acid

Formed in:
- 4-oxopentanoic acid [inside] <=> 4-oxopentanoic acid [outside] (rxn39212)